Mcfd2 (MGI:MGI:2183439)
Organism: Mus musculus
Type: Gene Ontology causal activity model

Annotated activities:
- Mcfd2 has no recorded molecular function [no data found: GO_REF:0000015]
- Mcfd2 acts causally upstream of or within carboxylic acid metabolic process [sequence orthology: PMID 12832409]
Other statements:
- Mcfd2 (located in extracellular region) [sequence orthology: PMID 12832409]